SynGO synapse annotation of Chrm1
Organism: Mus musculus
Type: Gene Ontology causal activity model
Rationale: The work established two agonists as selective for mAchR-1 activation by showing the agonist induced G-protein activation in hippocampal membranes from wild-type mice is lost in mAchR-1 knockout animals. These agonists selectively increased synaptic transmission in the CA1 and this agonist induced increase in synaptic transmission was lost in the mAChR-1 knockout mice.. Experimental description: Materials and Methods: Transverse hippocampal slices prepared from adult (6-9 weeks old) male C57/BL6J, wild-type (WT) or M1R KO mice............................

Annotated activities:
1. activity of Chrm1 [PMID 26472558]
   part of: regulation of postsynaptic membrane potential (occurs in Schaffer collateral - CA1 synapse) [PMID 26472558]

Gene products: Chrm1